Reaction: NAD+ + H2O + alpha-Phenylpropionaldehyde <-> NADH + H+ + alpha-Phenylpropionate (SABIO-RK)

Homo sapiens: aldehyde dehydrogenase (NAD+) (EC 1.2.1.3), ALDH2 (P05091). Source: Kinetics and Specificity of Human Liver Aldehyde Dehydrogenases toward Aliphatic, Aromatic, and Fused Polycyclic Aldehydes (PMID 8605195).
  alpha-Phenylpropionaldehyde + NAD+ + H2O => alpha-Phenylpropionate + NADH + H+; tissue liver; pH 9.5, 25 °C; kcat 15.17 ± 1.5 s^-1, Km(alpha-Phenylpropionaldehyde) 9.3e-07 ± 8e-08 M